Organism: Homo sapiens

Regulation collected from pathway and interaction resources:
1. E2F4 (Transcription factor E2F4) regulates transcription of [this gene product] [HTRIdb; PMID 17531812]

Intercellular roles and location: intracellular

Target: DAZ4
Identifier: Q86SG3
Protein name: Deleted in azoospermia protein 4